MNXR135145: 3'-Phosphoadenylylsulfate:chondroitin 6'-sulfotransferase

Reaction: adenosine 3',5'-bisphosphate (MNXM1103458) + Chondroitin 6-sulfate (MNXM92171) = 3'-phosphoadenylyl sulfate (MNXM1104555) + Chondroitin (MNXM741366)
Not balanced or not checked.
EC numbers: 2.8.2.17 (chondroitin 6-sulfotransferase); 2.8.2.33 (N-acetylgalactosamine 4-sulfate 6-O-sulfotransferase)

The same reaction in each source database:
- ModelSEED rxn06115 (3'-Phosphoadenylylsulfate:chondroitin 6'-sulfotransferase; R02181): 3-phosphoadenylylsulfate + Chondroitin = Adenosine 3-5-bisphosphate + H+ + Chondroitin 6-sulfate
